Category: Medullary Neoplasms
Organism: Homo sapiens
Source: DisGeNet, disease

Members (4):
CDK4, CDK6, CDKN2A, PPM1D